Pathway figure: Nrf2 Pathway in Liver Diseases
Paper: The Nrf2 Pathway in Liver Diseases. Jiaming Zhou, et al. Front Cell Dev Biol. 2022;10:826204. PMC8866876, F1
Possible Homo sapiens genes, matched automatically to the figure's text: RBX1, CUL3, KEAP1, GSK3B, CUL1
Possible Mus musculus genes, matched automatically to the figure's text: Rbx1, Cul3, Keap1, Cul1, 106821731

Caption: Nrf2 associated pathways. Proteases degrade nrf2 ubiquitinated by the Keap1-CUL3 complex under normal conditions in the cytoplasm. However, under oxidative stress conditions, Nrf2 dissociates from Keap1, accumulates in the cytoplasm, and is transported into the nucleus to bind to target genes. The selective autophagy substrate p62 could compete with Nrf2 for Keap1 binding at the bottom of the DC domain, dislocating Nrf2 from Keap1 and leading to the accumulation of Nrf2, initiating the transcription of antioxidant protective genes and phase II detoxification enzyme genes. PKC phosphorylates Ser40 in Neh2, dissociating the Keap1 homodimer, and transporting Nrf2 into the nucleus to recognize and bind the ARE. Neh6 in Nrf2 can be phosphorylated by GSK-3β, leading to degradation through being recognized by β-TrCP. PI3K-AKT signaling could inhibit GSK-3β through phosphorylation. ARE, antioxidant responsive element; β-TrCP, β-transducin repeats-containing protein; GSK-3, phosphorylated by glycogen synthase kinase 3; Keap1, Kelch-like ECH-associated protein 1; Nrf2, nuclear factor-erythroid 2-related factor 2; ROS, reactive oxygen species; sMAF, small musculoaponeurotic fibrosarcoma oncogene homologue.
